MNXR113168: reaction in the MetaNetX namespace

Reaction: Castasterone = 26-Hydroxycastasterone
Not balanced or not checked.
Compounds:
- Castasterone (MNXM736444; keggC:C15794), C28H48O5, charge 0, SMILES CC(C)[C@H](C)[C@@H](O)[C@H](O)[C@@H](C)[C@H]1CCC2[C@@H]3CC(=O)[C@H]4C[C@H](O)[C@H](O)C[C@]4(C)[C@H]3CC[C@@]21C
- 26-Hydroxycastasterone (MNXM741801; keggC:C19873), C28H48O6, charge 0, SMILES CC(CO)[C@H](C)[C@@H](O)[C@H](O)[C@@H](C)[C@H]1CCC2[C@@H]3CC(=O)[C@H]4C[C@H](O)[C@H](O)C[C@]4(C)[C@H]3CC[C@@]21C
EC numbers: 1.14.-.-

The same reaction in each source database:
- KEGG R09761: Castasterone <=> 26-Hydroxycastasterone
